Pathway figure: Pathways that influence uracil accumulation in DNA
Paper: Deoxyuracil in DNA and Disease: Genomic Signal or Managed Situation?. James Chon, et al. DNA Repair (Amst). ;77:36-44. PMC6481626, Figure 1
Automatic matches of the figure's words to Homo sapiens gene names (unchecked): UNG, TYMS, TK1

Caption: In de novo dTMP biosynthesis, TYMS transfers a one-carbon unit from 5,10-methylenetetrahydrofolate, onto dUMP, synthesizing dTMP. SHMT1, DHFR, TYMS, and MTHFD1 are SUMOylated and form a lamin-bound nuclear complex at sites of DNA replication and repair. In the salvage pathway, TK1 generates dTMP via phosphorylation of the nucleoside dT. TYMK phosphorylates dTMP, synthesizing dTDP. NDPK phosphorylates dTDP and dUDP, generating dTTP and dUTP, respectively. DNA polymerases incorporate dUTP into DNA. dUTPase dephosphorylates dUTP into dUMP. Spontaneous and enzymatic cytosine deamination by the enzymes AID or APOBEC can lead to U:G mispairs in DNA. Incorporated uracil is excised primarily by UNG, initiating uracil repair. AID, activation induced cytosine deamination; APOBEC, Apolipoprotein B Editing Complex Catalytic Subunit 1; DHFR, dihydrofolate reductase; dUTPase; dUTP phosphorylase; MTHFD1,methylenetetrahydrofolate dehydrogenase 1; NDPK, nucleoside-diphosphate kinase; S, small ubiquitin-related modifier (SUMO), SHMT1, serine hydroxymethyltransferase 1; TK1, thymidine Kinase 1; TYMK, thymidylate kinase; TYMS, dTMP synthase; UNG, uracil N-glycosylase.
